A compound

Properties
- Formula: C6H3Cl3O
- Exact mass: 195.9249
- Mol weight: 197.44

Reactions
- 2,4,5-Trichlorophenoxyacetic acid + Oxygen + NADH + H+ <=> this compound + Glyoxylate + NAD+ + H2O (R05418, EC 1.14.13.-)
- this compound + FADH2 + Oxygen <=> 2,5-Dichloro-p-benzoquinone + FAD + H2O + Cl- (R05447, EC 1.14.14.-)

Pathways
- Chlorocyclohexane and chlorobenzene degradation (map00361)
- Metabolic pathways (map01100)
- Microbial metabolism in diverse environments (map01120)

Name of this compound: 2,4,5-Trichlorophenol
KEGG compound C07101

Cross-references
- CAS: 95-95-4
- PubChem: 9312
- ChEBI: 28520
- PDB-CCD: TC7[PDBj]
- NIKKAJI: J3.574B
